cis-21-tetracosanoyl-ACP (cpd16926) in ModelSEED biochemistry

formula C35H65N2O8PRS, charge -1, mass 705.0

Formed in:
- NADPH + H+ + Malonyl-acyl-carrierprotein- + docosanoyl-ACP <=> H2O + NADP + CO2 + ACP + cis-21-tetracosanoyl-ACP (rxn13432)
Consumed in:
- 7 NADH + 7 NADPH + 14 H+ + 7 Malonyl-acyl-carrierprotein- + cis-21-tetracosanoyl-ACP <=> 7 H2O + 7 NAD + 7 NADP + 7 CO2 + 7 ACP + cis-21-C38oyl-ACP (rxn13455)